Organism: Rattus norvegicus
Source: CORUM 5.0

Subunits:
Actn2
Dlg4

Complex: Actn2-Dlg4 complex